Candidate Homo sapiens genes, from OCR of the figure and alias matching: HBEGF, ADAM10, ADAM12, EGFR

Caption: CTF interacts with a G protein-coupled receptor which activates activates both Gαi and Gβγ. In turn, a series of intracellular molecules are involved which lead to activation of A Disintegrin And Metalloproteinase Domains (ADAM) proteases (ADAM-10 and ADAM-12). Activation of ADAM-associated MMP activity leads to release of the tethered ligand, HB-EGF, which in turn activates the EGFR. Activation of EGFR is necessary for CTF-mediated proliferation.
Paper: PROTEASE MEDIATED HUMAN SMOOTH MUSCLE CELL PROLIFERATION BY UROKINASE REQUIRES EPIDERMAL GROWTH FACTOR RECEPTOR TRANSACTIVATION BY TRIPLE MEMBRANE SIGNALING. Enrico A. Duru, et al. J Surg Res. ;192(2):254-262. PMC4252843, Figure 5
Pathway figure: PROTEASE MEDIATED HUMAN SMOOTH MUSCLE CELL PROLIFERATION BY UROKINASE REQUIRES EPIDERMAL GROWTH FACTOR RECEPTOR TRANSACTIVATION BY TRIPLE MEMBRANE SIGNALING
